EC 6.3.2.47: dapdiamide synthase

Other names: dapdiamide A synthase
Class: Ligases (EC 6.-.-.-) > Forming carbon-nitrogen bonds (EC 6.3.-.-) > Acid--amino-acid ligases (peptide synthases) (EC 6.3.2.-)
Reaction catalysed:
- 3-[[[(2R,3R)-3-carboxyoxiran-2-yl]carbonyl]amino]-L-alanine + L-valine + ATP = dapdiamide E + ADP + phosphate + H(+)
- N(3)-fumaramoyl-(S)-2,3-diaminopropanoate + L-valine + ATP = dapdiamide A + ADP + phosphate + H(+)
- N(3)-fumaramoyl-(S)-2,3-diaminopropanoate + L-isoleucine + ATP = dapdiamide B + ADP + phosphate + H(+)
- N(3)-fumaramoyl-(S)-2,3-diaminopropanoate + L-leucine + ATP = dapdiamide C + ADP + phosphate + H(+)
Rhea reactions: N(3)-fumaramoyl-(S)-2,3-diaminopropanoate + L-valine + ATP = dapdiamide A + ADP + phosphate + H(+) (RHEA:44344); N(3)-fumaramoyl-(S)-2,3-diaminopropanoate + L-isoleucine + ATP = dapdiamide B + ADP + phosphate + H(+) (RHEA:44348); N(3)-fumaramoyl-(S)-2,3-diaminopropanoate + L-leucine + ATP = dapdiamide C + ADP + phosphate + H(+) (RHEA:44352); 3-[[[(2R,3R)-3-carboxyoxiran-2-yl]carbonyl]amino]-L-alanine + L-valine + ATP = dapdiamide E + ADP + phosphate + H(+) (RHEA:45080)
Comments:
- The enzyme, characterized from the bacterium Pantoea agglomerans, is involved in biosynthesis of dapdiamide tripeptide antibiotics, a family of fumaramoyl- and epoxysuccinamoyl-peptides named for the presence of an (S)-2,3-diaminopropanoate (DAP) moiety and two amide linkages in their scaffold.
Cofactors recorded on its proteins: Mg(2+) (1), Mn(2+) (1)
Pathways recorded on its proteins:
- Antibiotic biosynthesis (1)

Swiss-Prot proteins (1 in 1 organisms):
- Enterobacter agglomerans (Erwinia herbicola) (Pantoea agglomerans): ddaF (E2JA31)
